3-amino-5,6,7,7a-tetrahydro-1H-pyrrolizin-1-one + AH2 = 3-amino-tetrahydro-1H-pyrrolizin-1-ol + A
Rhea reaction RHEA:83311

Left side:
- 3-amino-5,6,7,7a-tetrahydro-1H-pyrrolizin-1-one: CHEBI:232462; formula C7H10N2O, charge 0; SMILES NC1=CC(=O)C2CCCN12
- AH2 [hydrogen donor]: CHEBI:17499; formula H2R, charge 0; SMILES [H]*[H]
Right side:
- 3-amino-tetrahydro-1H-pyrrolizin-1-ol [3-amino-5,6,7,7a-tetrahydro-1H-pyrrolizin-1-ol]: CHEBI:232512; formula C7H12N2O, charge 0; SMILES NC1=CC(O)C2CCCN12
- A [hydrogen acceptor]: CHEBI:13193; formula R, charge 0; SMILES *
Reaction SMILES (left to right): NC1=CC(=O)C2CCCN12.[H]*[H]>>NC1=CC(O)C2CCCN12.*
Status: approved, chemically balanced.

Enzymes curated in Swiss-Prot (1 proteins, 1 organisms):
- Xenorhabdus hominickii: xhpD, 3-amino-tetrahydro-pyrrolizinone reductase (A0A2G0QDN4; physiological direction left-to-right; experimental; PMID:39428351)

Literature: PMID:39428351
